NFIX (nuclear factor I X)
Homo sapiens, OmniPath curated transcription factor targets

Targets, with the resources that list them (16):
- ANOS1 (anosmin 1): CollecTRI, SIGNOR; PMID 31838646
- CDKN1A (cyclin dependent kinase inhibitor 1A): CollecTRI, DoRothEA, TRRUST; PMID 17130157
- CHI3L1 (chitinase 3 like 1): CollecTRI, DoRothEA, ExTRI, TRRUST; PMID 21953450
- EPHA4 (EPH receptor A4): CollecTRI, SIGNOR; PMID 31838646
- EPHA5 (EPH receptor A5): CollecTRI, SIGNOR; PMID 31838646
- EPHA8 (EPH receptor A8): CollecTRI, SIGNOR; PMID 31838646
- ETV5 (ETS variant transcription factor 5): CollecTRI, SIGNOR; PMID 31838646
- FOXO6 (forkhead box O6): CollecTRI, SIGNOR; PMID 31838646
- GAS6 (growth arrest specific 6): CollecTRI, SIGNOR; PMID 31838646
- ID3 (inhibitor of DNA binding 3): CollecTRI, SIGNOR; PMID 31838646
- NEUROD1 (neuronal differentiation 1): CollecTRI, SIGNOR; PMID 31838646
- NEUROD4 (neuronal differentiation 4): CollecTRI, SIGNOR; PMID 31838646
- RBFOX3 (RNA binding fox-1 homolog 3): CollecTRI, SIGNOR; PMID 31838646
- ROBO1 (roundabout guidance receptor 1): CollecTRI, SIGNOR; PMID 31838646
- SLIT1 (slit guidance ligand 1): CollecTRI, SIGNOR; PMID 31838646
- WNT5A (Wnt family member 5A): CollecTRI, SIGNOR; PMID 31838646
